Clinical Research Progress of Small Molecule Compounds Targeting Nrf2 for Treating Inflammation-Related Diseases
Clinical Research Progress of Small Molecule Compounds Targeting Nrf2 for Treating Inflammation-Related Diseases. Zhenzhen Zhai, et al. Antioxidants (Basel). 2022 Aug;11(8):1564. PMC9405369, F3

Mechanism of Keap1-Nrf2/ARE signaling pathway in RA.

Automatic matches of the figure's words to Mus musculus gene names (unchecked): Keap1, 106821731, Nqo1
